Reaction: acetyl-CoA (MNXM1104266) + S-Substituted L-cysteine (MNXM726963) = CoA (MNXM727276) + an N-acetyl-L-cysteine-S-conjugate (MNXM737352)
Not balanced or not checked.
Compounds:
- acetyl-CoA (MNXM1104266; chebi:57288), C23H34N7O17P3S, charge -4, SMILES CC(=O)SCCNC(=O)CCNC(=O)[C@H](O)C(C)(C)COP(=O)([O-])OP(=O)([O-])OC[C@H]1O[C@@H](N2C=NC3=C2N=CN=C3N)[C@H](O)[C@@H]1OP(=O)([O-])[O-]
- S-Substituted L-cysteine (MNXM726963; keggC:C05726), C3H6NO2S*, charge 0, SMILES [*]SC[C@H](N)C(=O)O
- CoA (MNXM727276; chebi:57287), C21H32N7O16P3S, charge -4, SMILES CC(C)(COP(=O)([O-])OP(=O)([O-])OC[C@H]1O[C@@H](N2C=NC3=C2N=CN=C3N)[C@H](O)[C@@H]1OP(=O)([O-])[O-])[C@@H](O)C(=O)NCCC(=O)NCCS
- an N-acetyl-L-cysteine-S-conjugate (MNXM737352; chebi:58718), C5H7NO3S*, charge -1, SMILES [*]SC[C@H](NC(C)=O)C(=O)[O-]

The same reaction in each source database:
- KEGG: Acetyl-CoA + S-Substituted L-cysteine <=> CoA + S-Substituted N-acetyl-L-cysteine

Names: acetyl-CoA:S-substituted L-cysteine N-acetyltransferase; cysteine-S-conjugate N-acetyltransferase
EC numbers: 2.3.1.80 (cysteine-S-conjugate N-acetyltransferase)
Source identifiers: KEGG R04950
MetaNetX MNXR149044
